Pathway figure: Crosstalk between PI3K signaling and DNA damage repair pathways
Paper: Targeting the PI3K pathway and DNA damage response as a therapeutic strategy in ovarian cancer. Tzu-Ting Huang, et al. Cancer Treat Rev. ;86:102021-102021. PMC7272282, F3
Automatic matches of the figure's words to Homo sapiens gene names (unchecked): BRCA2, BRCA1, FANCD2, ATM, UBE2S, EMSY, RAD51

Caption: Cytoplasmic PI3K signaling can regulate HR pathway via mTOR-mediated protein synthesis and gene transcription of HR repair while nuclear PI3K signaling can regulate both HR and NHEJ pathways via active AKT. Upon PI3K pathway activation, mTORC1 increases protein synthesis of HR repair proteins e.g., BRCA1, RAD50, RAD51 and FANCD2 by phosphorylating 4E-BP1 and S6K. mTORC2 also increases FANCD2 transcripts by phosphorylating NF-κB which consequently increases its loading onto the promoter region of FANCD2. In addition, PI3K can indirectly downregulate the BRCA1 and BRCA2 transcriptions through compensatory MEK/ERK/EST1 pathway activation. Separately, DNA damage sensors including ATM and DNA-PK induce nuclear AKT activation in response to DSBs. Active AKT blocks nuclear translocation of BRCA1 from cytoplasm leading to impaired HR repair. It also indirectly inhibits BRCA2 via EMSY phosphorylation, resulting in the downregulation of HR pathway. For NHEJ repair, active AKT enhances NHEJ pathway by promoting autophosphorylation of DNA-PKcs. It also stabilizes UBE2S thereby enhances its association with Ku70. Active Ku70 then recruits DNA-PKcs to DSBs sites leading to activation of DNA-PKcs kinase to initiate NHEJ repair process. White boxes represent cytoplasmic proteins, gray boxes are nuclear proteins and black boxes indicate DNA repair proteins. Abbreviations: 4E-BP1 = eukaryotic initiation factor 4E binding protein 1; ATM = ataxia-telangiectasia mutated; DNA-PK = DNA-dependent protein kinase; DNA-PKcs = DNA-dependent protein kinase; DSBs = DAN-double stranded breaks; EMSY = BRCA2-interacting transcriptional repressor; EST1 = transcriptional repressor E26 transformation-specific-1; FANCD2 = Fanconi Anemia complementation group D2; HR = homologous recombination; mTORC = mammalian target of rapamycin complex; NHEJ = non-homologous end joining; PI3K = phosphatidylinositol 3-kinase; S6K = ribosomal protein S6 kinase; UBE2S = ubiquitin-conjugating enzyme E2S
